Organism: Homo sapiens
Category: Metabolite Pathway / Metabolic

## Summary
Fructose and mannose are monosaccharides that can be found in many foods. Fructose can join with glucose to form sucrose. Mannose can be converted to glucose. Both may be used as food sweeteners. Fructose is well absorbed, especially in the presence of glucose. Fructose causes less of an insulin response compared to glucose and thus may be a preferred sugar for diabetics. In contrast to fructose, humans do not metabolize mannose well with the majority of it being excreted unchanged. Mannose in the urine can be beneficial in treating urinary tract infections caused be E. coli. However, mannose can be detrimental to humans by causing diabetic complications.

## Reactions
1. D-Mannose 1-phosphate + Guanosine triphosphate => Guanosine diphosphate mannose + Pyrophosphate; catalyst: Mannose-1-phosphate guanyltransferase beta (GMPPB); EC 2.7.7.13; in Cytoplasm
2. Guanosine diphosphate mannose => GDP-4-Dehydro-6-deoxy-D-mannose + Water; catalyst: GDP-mannose 4,6 dehydratase (GMDS); EC 4.2.1.47; in Cytoplasm
3. D-Mannose 1-phosphate <=> Mannose 6-phosphate; catalyst: Phosphomannomutase 1 (PMM1); EC 5.4.2.8; in Cytoplasm
4. Mannose 6-phosphate <=> Fructose 6-phosphate; catalyst: Mannose-6-phosphate isomerase (MPI); EC 5.3.1.8; in Cytoplasm
5. Adenosine triphosphate + Fructose 6-phosphate => Fructose 1,6-bisphosphate + Adenosine diphosphate; catalyst: 6-phosphofructokinase, liver type (PFKL); EC 2.7.1.11; in Cytoplasm
6. Fructose 1,6-bisphosphate + Water => Phosphate + Fructose 6-phosphate; catalyst: Fructose-1,6-bisphosphatase 1 (FBP1); EC 3.1.3.11; in Cytoplasm
7. Fructose 1,6-bisphosphate <=> D-Glyceraldehyde 3-phosphate + Dihydroxyacetone phosphate; catalyst: Fructose-bisphosphate aldolase B (ALDOB); EC 4.1.2.13; in Cytoplasm
8. Dihydroxyacetone phosphate <=> D-Glyceraldehyde 3-phosphate; catalyst: Triosephosphate isomerase (TPI1); EC 5.3.1.1; in Cytoplasm
9. Adenosine triphosphate + D-Mannose => Mannose 6-phosphate + Adenosine diphosphate; catalyst: Hexokinase-1 (HK1); EC 2.7.1.1; in Mitochondrion
10. L-Fucose + Adenosine triphosphate => Fucose 1-phosphate + Adenosine diphosphate; catalyst: L-fucose kinase (FCSK); EC 2.7.1.52; in Cytoplasm
11. Fucose 1-phosphate + Guanosine triphosphate <=> GDP-L-fucose + Pyrophosphate; catalyst: Fucose-1-phosphate guanylyltransferase (FPGT); EC 2.7.7.30; in Cytoplasm
12. GDP-L-fucose + NADP <=> GDP-4-Dehydro-6-deoxy-D-mannose + NADPH; catalyst: GDP-L-fucose synthase (GFUS); EC 1.1.1.271; in Cytoplasm
13. Water + D-Fructose 2,6-bisphosphate => Phosphate + Fructose 6-phosphate; catalyst: 6-phosphofructo-2-kinase/fructose-2,6-bisphosphatase 1 (PFKFB1); in Cytoplasm
14. Sorbitol + NAD <=> NADH + D-Fructose; catalyst: Sorbitol dehydrogenase (SORD); EC 1.1.1.14; in Cytoplasm
15. Adenosine triphosphate + D-Fructose => Adenosine diphosphate + Fructose 6-phosphate; catalyst: Hexokinase-1 (HK1); EC 2.7.1.1; in Mitochondrion
16. Adenosine triphosphate + D-Fructose => Fructose 1-phosphate + Adenosine diphosphate; catalyst: Ketohexokinase (KHK); EC 2.7.1.3; in Cytoplasm
17. Fructose 1-phosphate <=> Glyceraldehyde + Dihydroxyacetone phosphate; catalyst: Fructose-bisphosphate aldolase A (ALDOA); EC 4.1.2.13; in Cytoplasm
18. Water + β-D-Fructose 2-phosphate => D-Fructose + Phosphoric acid; catalyst: 14 kDa phosphohistidine phosphatase (PHPT1); EC 3.1.3.-; in Cytoplasm
19. Sorbitol + NADP <=> α-D-Glucose + NADPH; catalyst: Aldose reductase (AKR1B1); EC 1.1.1.21; in Cytoplasm

## Linked pathways
Amino Sugar Metabolism (SMP0000045) via Fructose 6-phosphate; Galactose Metabolism (SMP0000043) via α-D-Glucose; Glycolysis (SMP0000040) via Dihydroxyacetone phosphate, Fructose 6-phosphate

## Proteins
Fucose-1-phosphate guanylyltransferase (FPGT, O14772); L-fucose kinase (FCSK, Q8N0W3); Sorbitol dehydrogenase (SORD, Q00796); GDP-mannose 4,6 dehydratase (GMDS, O60547); Hexokinase-1 (HK1, P19367); GDP-L-fucose synthase (GFUS, Q13630); Fructose-1,6-bisphosphatase 1 (FBP1, P09467); Mannose-6-phosphate isomerase (MPI, P34949); 6-phosphofructo-2-kinase/fructose-2,6-bisphosphatase 1 (PFKFB1, P16118); 6-phosphofructokinase, liver type (PFKL, P17858); Triosephosphate isomerase (TPI1, P60174); Fructose-bisphosphate aldolase A (ALDOA, P04075); Fructose-bisphosphate aldolase B (ALDOB, P05062); Ketohexokinase (KHK, P50053); Phosphomannomutase 1 (PMM1, Q92871); Mannose-1-phosphate guanyltransferase beta (GMPPB, Q9Y5P6); Aldose reductase (AKR1B1, P15121); 14 kDa phosphohistidine phosphatase (PHPT1, Q9NRX4)

## Metabolites
Adenosine diphosphate; Adenosine triphosphate; D-Fructose; D-Fructose 2,6-bisphosphate; D-Glyceraldehyde 3-phosphate; D-Mannose; D-Mannose 1-phosphate; Dihydroxyacetone phosphate; Fructose 1,6-bisphosphate; Fructose 1-phosphate; Fructose 6-phosphate; Fucose 1-phosphate; GDP-4-Dehydro-6-deoxy-D-mannose; GDP-L-fucose; Glyceraldehyde; Guanosine diphosphate mannose; Guanosine triphosphate; L-Fucose; Mannose 6-phosphate; NAD; NADH; NADP; NADPH; Phosphate; Phosphoric acid; Pyrophosphate; Sorbitol; Water; α-D-Glucose; β-D-Fructose 2-phosphate

## References
PMID 24931670, PMID 23031075, PMID 8435445, PMID 2492527, PMID 2498333, PMID 7782086, PMID 8088829, PMID 9183016, PMID 25574816, PMID 12383260, PMID 10931946, PMID 3207429, PMID 9531504, PMID 15164054, PMID 10980531, PMID 8307007

Pathway: Fructose and Mannose Degradation (SMP0000064, PW000025)